Estradiol-17beta
KEGG compound C00951
Also called: Estradiol; beta-Estradiol

Properties
- Formula: C18H24O2
- Exact mass: 272.1776
- Mol weight: 272.38

Reactions
- 3'-Phosphoadenylyl sulfate + Estradiol-17beta <=> Adenosine 3',5'-bisphosphate + Estradiol-17beta 3-sulfate (R00535, EC 2.8.2.15)
- Estradiol-17beta + NAD+ <=> Estrone + NADH + H+ (R02352, EC 1.1.1.51, 1.1.1.62)
- Estradiol-17beta + NADP+ <=> Estrone + NADPH + H+ (R02353, EC 1.1.1.51, 1.1.1.62)
- Estradiol-17beta + Reduced acceptor + Oxygen <=> 6beta-Hydroxy-17beta-estradiol + Acceptor + H2O (R03086, EC 1.14.99.11)
- 19-Oxotestosterone + Oxygen + [Reduced NADPH---hemoprotein reductase] <=> Estradiol-17beta + Formate + [Oxidized NADPH---hemoprotein reductase] + H2O (R03087, EC 1.14.14.14)
- Estradiol-17beta + H+ + Oxygen + NADH <=> 2-Hydroxyestradiol + NAD+ + H2O (R03088, EC 1.14.14.1)
- Estradiol-17beta + H+ + Oxygen + NADPH <=> Estriol + NADP+ + H2O (R03089, EC 1.14.14.1)
- Estradiol-17beta + H+ + Oxygen + NADPH <=> 2-Hydroxyestradiol + NADP+ + H2O (R03090, EC 1.14.14.1)
- Estradiol-17beta + UDP-glucuronate <=> Estradiol-17beta 3-glucuronide + UDP (R03091, EC 2.4.1.17)
- Testosterone + 3 Oxygen + 3 [Reduced NADPH---hemoprotein reductase] <=> Estradiol-17beta + Formate + 4 H2O + 3 [Oxidized NADPH---hemoprotein reductase] (R10511, EC 1.14.14.14)

Pathways
- Steroid hormone biosynthesis (map00140)
- Metabolic pathways (map01100)
- Endocrine resistance (map01522)
- Hormone signaling (map04081)
- Thermogenesis (map04714)
- Ovarian steroidogenesis (map04913)
- Estrogen signaling pathway (map04915)
- Prolactin signaling pathway (map04917)
- GnRH secretion (map04929)
- Endocrine and other factor-regulated calcium reabsorption (map04961)
- Pathways in cancer (map05200)
- Chemical carcinogenesis - receptor activation (map05207)
- Chemical carcinogenesis - reactive oxygen species (map05208)
- Prostate cancer (map05215)
- Breast cancer (map05224)
- Progesterone, androgen and estrogen receptor agonists/antagonists (map07226)

Networks
- Steroid hormone biosynthesis (nt06019)
- ERK signaling (cancer) (nt06210)
- Nuclear receptor signaling (cancer) (nt06227)
- CYP-mediated ROS formation (cancer) (nt06251)
- Breast cancer (nt06270)
- Prostate cancer (nt06272)
- KISS1-GnRH-LH/FSH-E2 signaling (nt06323)

Classification
- Compounds with biological roles > Steroids > 18-Carbon atoms > Estrane derivatives
- Compounds with biological roles > Hormones and transmitters > Steroid hormones > Estrogens
- Lipids > ST  Sterol lipids > ST02 Steroids > ST0201 C18 steroids (estrogens) and derivatives

Comment
- Same as: D00105

Cross-references
- CAS: 50-28-2
- PubChem: 4202
- ChEBI: 16469
- LIPIDMAPS: LMST02010001
- PDB-CCD: EST[PDBj]
- J-GLOBAL: J4.100I
